MCCC1 (Homo sapiens): relations recorded in HumanCyc
These relations were computed from reaction records, so a cited paper may support only one of the underlying steps.

MCCC1 catalyses a step that follows the step catalysed by ALDH6A1 [PMID 10947204, 11170888]; SLC4A10 [PMID 11170888]; SLC4A5 [PMID 11170888, 11788353]; SLC4A8 [PMID 11133997, 11170888].